Curated chemical-gene interactions, Comparative Toxicogenomics Database (part 2 of 2)
Organism: Rattus norvegicus

- [Semaxinib co-treated with the compound] results in decreased cellular metabolic process, in CA3 Region, Hippocampal (PMID 36732937)
- Semaxinib promotes the reaction [the compound results in decreased cellular metabolic process], in CA1 Region, Hippocampal (PMID 36732937)
- Semaxinib promotes the reaction [the compound results in decreased cellular metabolic process], in CA3 Region, Hippocampal (PMID 36732937)
- the compound results in decreased cellular metabolic process, in CA1 Region, Hippocampal, Cells (PMID 28954212)
- the compound results in decreased cellular metabolic process, in Cerebral Cortex (PMID 36732937)
- the compound results in decreased cellular metabolic process, in CA1 Region, Hippocampal (PMID 36732937)
- the compound results in decreased cellular metabolic process, in CA3 Region, Hippocampal (PMID 36732937)
- the compound results in decreased cellular metabolic process, in Hepatocytes (PMID 34560825)
- the compound results in decreased cellular metabolic process, in Myocytes, Cardiac (PMID 34560825)
- [Fenofibrate co-treated with the compound] results in decreased cholesterol biosynthetic process, in Plasma (PMID 21999347)
- [Taurine co-treated with the compound] results in decreased cholesterol biosynthetic process, in Liver (PMID 26092479)
- the compound results in decreased cholesterol homeostasis, in Hippocampus (PMID 31981724)
- [the compound results in decreased cholesterol homeostasis] which results in decreased abundance of Cholesterol, in Hippocampus (PMID 31981724)
- SB 203580 inhibits the reaction [the compound results in increased chromatin organization], in Cerebral Cortex, Cells, Cell Nucleus (PMID 15139026)
- the compound results in increased chromatin organization, in Cerebral Cortex, Cells, Cell Nucleus (PMID 15139026)
- Carbenoxolone inhibits the reaction [the compound results in increased corticosteroid hormone secretion], in Plasma (PMID 31077719)
- Carbenoxolone inhibits the reaction [[the compound results in increased corticosteroid hormone secretion] which results in increased abundance of Corticosterone], in Plasma (PMID 31077719)
- the compound results in increased corticosteroid hormone secretion, in Plasma (PMID 31077719)
- [the compound results in increased corticosteroid hormone secretion] which results in increased abundance of Corticosterone, in Plasma (PMID 31077719)
- the compound results in increased corticosterone secretion, in Plasma (PMID 8071649)
- Lycopene inhibits the reaction [the compound results in increased creatine kinase activity], in Serum (PMID 26900785)
- the compound results in increased creatine kinase activity, in Serum (PMID 26900785, 34560825)
- the compound results in increased detection of oxidative stress, in Liver (PMID 34560825)
- the compound results in increased detection of oxidative stress, in Heart (PMID 34560825)
- the compound results in increased detection of oxidative stress, in Hepatocytes (PMID 34560825)
- the compound results in increased detection of oxidative stress, in Myocytes, Cardiac (PMID 34560825)
- [the compound results in increased detection of oxidative stress] which results in decreased abundance of Glutathione, in Liver (PMID 34560825)
- [the compound results in increased detection of oxidative stress] which results in decreased abundance of Glutathione, in Hepatocytes (PMID 34560825)
- [the compound results in increased detection of oxidative stress] which results in decreased abundance of Glutathione, in Heart (PMID 34560825)
- [the compound results in increased detection of oxidative stress] which results in decreased abundance of Glutathione, in Myocytes, Cardiac (PMID 34560825)
- [the compound results in increased detection of oxidative stress] which results in decreased superoxide dismutase activity, in Liver (PMID 34560825)
- [the compound results in increased detection of oxidative stress] which results in decreased superoxide dismutase activity, in Hepatocytes (PMID 34560825)
- [the compound results in increased detection of oxidative stress] which results in decreased superoxide dismutase activity, in Heart (PMID 34560825)
- [the compound results in increased detection of oxidative stress] which results in decreased superoxide dismutase activity, in Myocytes, Cardiac (PMID 34560825)
- [the compound results in increased detection of oxidative stress] which results in increased abundance of Nitric Oxide, in Liver (PMID 34560825)
- [the compound results in increased detection of oxidative stress] which results in increased abundance of Nitric Oxide, in Hepatocytes (PMID 34560825)
- [the compound results in increased detection of oxidative stress] which results in increased abundance of Nitric Oxide, in Heart (PMID 34560825)
- [the compound results in increased detection of oxidative stress] which results in increased abundance of Nitric Oxide, in Myocytes, Cardiac (PMID 34560825)
- [the compound results in increased detection of oxidative stress] which results in increased abundance of Thiobarbituric Acid Reactive Substances, in Liver (PMID 34560825)
- [the compound results in increased detection of oxidative stress] which results in increased abundance of Thiobarbituric Acid Reactive Substances, in Hepatocytes (PMID 34560825)
- [the compound results in increased detection of oxidative stress] which results in increased abundance of Thiobarbituric Acid Reactive Substances, in Heart (PMID 34560825)
- [the compound results in increased detection of oxidative stress] which results in increased abundance of Thiobarbituric Acid Reactive Substances, in Myocytes, Cardiac (PMID 34560825)
- the compound results in increased fat pad development, in Retroperitoneal Space (PMID 26092479)
- the compound results in increased fat pad development, in Intra-Abdominal Fat (PMID 26092479)
- the compound results in increased fat pad development, in Gonads (PMID 26092479)
- Taurine inhibits the reaction [the compound results in increased fat pad development], in Retroperitoneal Space (PMID 26092479)
- Taurine inhibits the reaction [the compound results in increased fat pad development], in Intra-Abdominal Fat (PMID 26092479)
- Taurine inhibits the reaction [the compound results in increased fat pad development], in Gonads (PMID 26092479)
- the compound inhibits the reaction [[Epinephrine co-treated with Glucose] results in increased fatty acid catabolic process], in Adipose Tissue (PMID 11319642)
- the compound inhibits the reaction [[[Epinephrine co-treated with Glucose] results in increased fatty acid catabolic process] which results in increased secretion of Fatty Acids, Nonesterified], in Adipose Tissue (PMID 11319642)
- the compound inhibits the reaction [Epinephrine results in increased fatty acid catabolic process], in Adipose Tissue (PMID 11319642)
- the compound inhibits the reaction [[Epinephrine results in increased fatty acid catabolic process] which results in increased secretion of Fatty Acids, Nonesterified], in Adipose Tissue (PMID 11319642)
- the compound results in decreased fatty acid catabolic process, in Plasma (PMID 11319642)
- the compound results in decreased fatty acid catabolic process, in Adipose Tissue (PMID 11319642)
- [the compound results in decreased fatty acid catabolic process] which results in decreased abundance of Fatty Acids, Nonesterified, in Plasma (PMID 11319642)
- [the compound results in decreased fatty acid catabolic process] which results in decreased secretion of Fatty Acids, Nonesterified, in Adipose Tissue (PMID 11319642)
- the compound affects feeding behavior (PMID 25497710)
- [the compound results in increased susceptibility to IL1B protein] which results in decreased feeding behavior (PMID 12077204)
- the compound results in decreased gamma-aminobutyric acid import, in Cerebral Cortex (PMID 19733649)
- the compound results in decreased gamma-aminobutyric acid import, in Hippocampus (PMID 19733649)
- the compound results in increased glial cell activation, in CA1 Region, Hippocampal, Astrocytes (PMID 30837834)
- the compound results in increased glial cell proliferation, in Hippocampus, Astrocytes (PMID 20928830)
- [the compound results in decreased gluconeogenesis] which results in decreased abundance of Glucose, in Plasma (PMID 11319642)
- [Streptozocin co-treated with the compound] results in increased glucose metabolic process, in Serum (PMID 38084638)
- [[Streptozocin co-treated with the compound] results in increased glucose metabolic process] which results in increased abundance of Glucose, in Serum (PMID 38084638)
- Lycopene inhibits the reaction [[the compound results in decreased glutathione biosynthetic process] which results in decreased abundance of Glutathione], in Brain (PMID 26900785)
- the compound results in decreased glutathione biosynthetic process, in Brain (PMID 26900785)
- [the compound results in decreased glutathione biosynthetic process] which results in decreased abundance of Glutathione, in Brain (PMID 26900785)
- the compound affects glutathione metabolic process, in Pancreas (PMID 38084638)
- [the compound affects glutathione metabolic process] which results in decreased abundance of Glutathione, in Pancreas (PMID 38084638)
- [Streptozocin co-treated with the compound] affects glutathione metabolic process, in Pancreas (PMID 38084638)
- [[Streptozocin co-treated with the compound] affects glutathione metabolic process] which results in decreased abundance of Glutathione, in Pancreas (PMID 38084638)
- Lycopene inhibits the reaction [the compound results in increased glutathione peroxidase activity], in Brain (PMID 26900785)
- the compound results in increased glutathione peroxidase activity, in Brain (PMID 26900785)
- [Epinephrine co-treated with the compound] results in increased glycerol biosynthetic process, in Adipose Tissue (PMID 11319642)
- [[Epinephrine co-treated with the compound] results in increased glycerol biosynthetic process] which results in increased secretion of Glycerol, in Adipose Tissue (PMID 11319642)
- the compound results in decreased glycerol biosynthetic process, in Plasma (PMID 11319642)
- Lycopene inhibits the reaction [the compound results in increased lactate dehydrogenase activity], in Serum (PMID 26900785)
- the compound results in increased lactate dehydrogenase activity, in Serum (PMID 26900785, 34560825)
- the compound results in increased L-aspartate:2-oxoglutarate aminotransferase activity, in Serum (PMID 34560825)
- the compound results in increased leukocyte migration involved in inflammatory response, in Hepatocytes (PMID 34560825)
- [Streptozocin co-treated with the compound] results in increased leukocyte migration involved in inflammatory response, in Pancreas (PMID 38084638)
- the compound affects lipid biosynthetic process, in Serum (PMID 34560825)
- [the compound affects lipid biosynthetic process] which results in increased abundance of Cholesterol, in Serum (PMID 34560825)
- [the compound affects lipid biosynthetic process] which results in increased abundance of Triglycerides, in Serum (PMID 34560825)
- the compound results in increased lipid biosynthetic process, in Adipocytes (PMID 11319642)
- [Fenofibrate co-treated with the compound] results in increased lipid catabolic process, in Plasma (PMID 21999347)
- [Fenofibrate co-treated with the compound] results in increased lipid catabolic process, in Pancreas, Mitochondria (PMID 21999347)
- [[Fenofibrate co-treated with the compound] results in increased lipid catabolic process] which results in increased abundance of Malondialdehyde, in Plasma (PMID 21999347)
- [[Fenofibrate co-treated with the compound] results in increased lipid catabolic process] which results in increased abundance of Malondialdehyde, in Pancreas, Mitochondria (PMID 21999347)
- Lycopene inhibits the reaction [[the compound results in increased lipid catabolic process] which results in increased abundance of Malondialdehyde], in Brain (PMID 26900785)
- the compound results in increased lipid catabolic process, in Brain (PMID 26900785)
- [the compound results in increased lipid catabolic process] which results in increased abundance of Malondialdehyde, in Brain (PMID 26900785)
- the compound results in increased lipid droplet formation, in Liver, Hepatocytes, Cytoplasm (PMID 25211138)
- Taurine inhibits the reaction [the compound results in increased lipid droplet formation], in Liver, Hepatocytes, Cytoplasm (PMID 25211138)
- the compound promotes the reaction [[Streptozocin results in increased lipid oxidation] which results in increased abundance of Malondialdehyde], in Pancreas (PMID 38084638)
- the compound results in increased necrotic cell death, in Hepatocytes (PMID 34560825)
- the compound results in increased necrotic cell death, in Myocardium (PMID 34560825)
- the compound results in increased necrotic cell death, in Pancreas, Islets of Langerhans (PMID 38084638)
- the compound results in increased neuron death, in Cerebral Cortex, Neurons (PMID 15139026)
- the compound results in increased neuron death, in Arcuate Nucleus of Hypothalamus, Neurons (PMID 12193538)
- the compound results in increased neuron death, in Arcuate Nucleus of Hypothalamus (PMID 9053782)
- [Fenofibrate co-treated with the compound] results in increased nitric oxide biosynthetic process, in Plasma (PMID 21999347)
- the compound results in increased pH elevation, in Urine (PMID 31569818)
- the compound inhibits the reaction [GHRL protein results in increased positive regulation of feeding behavior] (PMID 12193538)
- Folic Acid inhibits the reaction [[Homocysteine co-treated with the compound] results in increased positive regulation of NF-kappaB transcription factor activity] (PMID 22169520)
- [Homocysteine co-treated with the compound] results in increased positive regulation of NF-kappaB transcription factor activity (PMID 22169520)
- the compound results in decreased progesterone secretion, in Leydig Cells (PMID 14657608)
- [the compound results in decreased progesterone secretion] which results in decreased abundance of 7-hydroxyprogesterone, in Leydig Cells (PMID 14657608)
- [Fenofibrate co-treated with the compound] results in decreased P-type sodium:potassium-exchanging transporter activity, in Pancreas, Mitochondria (PMID 21999347)
- SB 203580 inhibits the reaction [the compound affects regulation of cell size], in Cerebral Cortex (PMID 15139026)
- the compound affects regulation of cell size, in Cerebral Cortex (PMID 15139026)
- the compound results in increased renal potassium excretion, in Urine (PMID 31569818)
- the compound results in increased renal sodium excretion, in Urine (PMID 31569818)
- the compound inhibits the reaction [Hexobarbital results in increased sleep] (PMID 25697375)
- Lycopene inhibits the reaction [the compound results in increased superoxide dismutase activity], in Brain (PMID 26900785)
- the compound results in decreased superoxide dismutase activity, in Pancreas (PMID 38084638)
- the compound results in increased superoxide dismutase activity, in Brain (PMID 26900785)
- [Streptozocin co-treated with the compound] results in decreased superoxide dismutase activity, in Pancreas (PMID 38084638)
- the compound results in decreased taurine transport, in Urine (PMID 31569818)
- the compound affects temperature homeostasis (PMID 25211138)
- Taurine inhibits the reaction [the compound affects temperature homeostasis] (PMID 25211138)
- the compound results in decreased testosterone secretion, in Leydig Cells (PMID 14657608)
- the compound results in decreased triglyceride biosynthetic process, in Plasma (PMID 11319642)
- the compound results in increased triglyceride biosynthetic process, in Serum (PMID 25211138, 26092479)
- the compound results in increased triglyceride biosynthetic process, in Plasma (PMID 21999347)
- the compound results in increased triglyceride biosynthetic process, in Liver (PMID 26092479)
- Taurine inhibits the reaction [the compound results in increased triglyceride biosynthetic process], in Liver (PMID 26092479)
- Taurine inhibits the reaction [the compound results in increased triglyceride biosynthetic process], in Serum (PMID 25211138, 26092479)
- SB 203580 inhibits the reaction [the compound results in increased vacuole organization], in Cerebral Cortex, Cells, Cytoplasm (PMID 15139026)
- the compound results in increased vacuole organization, in Cerebral Cortex, Cells, Cytoplasm (PMID 15139026)
- the compound results in increased vacuole organization, in Pancreas, Islets of Langerhans (PMID 38084638)
- the compound results in increased white fat cell proliferation, in Adipose Tissue, White (PMID 25211138)
- Taurine inhibits the reaction [the compound results in increased white fat cell proliferation], in Adipose Tissue, White (PMID 25211138)

Compound: Sodium Glutamate (MeSH D012970)
